Organism: Homo sapiens

Regulation collected from pathway and interaction resources:
1. MYC (Myc proto-oncogene protein) inhibits [this gene product] [SPIKE; PMID 17093053]
2. AR (Androgen receptor) regulates transcription of [this gene product] [HTRIdb; PMID 20610535]
3. EZH2 (Histone-lysine N-methyltransferase EZH2) induces transcription of [this gene product] [IntAct; PMID 25417162]

Intercellular roles and location: intracellular

Target: PARP12
Identifier: Q9H0J9
Protein name: Protein mono-ADP-ribosyltransferase PARP12